Hexachlorocyclohexane
Labeo rohita, Comparative Toxicogenomics Database, MeSH D001556

Hexachlorocyclohexane results in increased expression of protein:
- CRP (PMID 11747291)
